Relations of Homo sapiens PPARGC1A in PhosphoSitePlus, through Pathway Commons

PPARGC1A has its phosphorylation controlled by MAPK14 [PMID 9374491, 10601328, 11481440, 11741533, 17099248, 19112161 and 4 more]; PRKDC [PMID 36696363].